MNXR103414: Retinal dehydrogenase

Reaction: NADH + 2 H(+) + 13-cis-retinoate = 13-cis-retinal + NAD(+) + H2O
Mass and charge balanced.
Compounds:
- NADH (MNXM10; chebi:57945), C21H27N7O14P2, charge -2, SMILES NC(=O)C1=CN([C@@H]2O[C@H](COP(=O)([O-])OP(=O)([O-])OC[C@H]3O[C@@H](N4C=NC5=C4N=CN=C5N)[C@H](O)[C@@H]3O)[C@@H](O)[C@H]2O)C=CC1
- H(+) (MNXM1; mnx:PROTON), H, charge 1, SMILES [H+]
- 13-cis-retinoate (MNXM58377; chebi:169952), C20H27O2, charge -1, SMILES CC1=C(/C=C/C(C)=C/C=C/C(C)=C\C(=O)[O-])C(C)(C)CCC1
- 13-cis-retinal (MNXM1364168; chebi:45487), C20H28O, charge 0, SMILES CC1=C(/C=C/C(C)=C/C=C/C(C)=C\C=O)C(C)(C)CCC1
- NAD(+) (MNXM8; chebi:57540), C21H26N7O14P2, charge -1, SMILES NC(=O)C1=CC=C[N+]([C@@H]2O[C@H](COP(=O)([O-])OP(=O)([O-])OC[C@H]3O[C@@H](N4C=NC5=C4N=CN=C5N)[C@H](O)[C@@H]3O)[C@@H](O)[C@H]2O)=C1
- H2O (WATER; mnx:WATER), H2O, charge 0, SMILES [H]O[H]

The same reaction in each source database:
- BiGG RADH3 (Retinal dehydrogenase): 2 H+ + Nicotinamide adenine dinucleotide - reduced + 13-cis-retinoate = H2O H2O + Nicotinamide adenine dinucleotide + Cis-13-retinal
- BiGG RE1903R (Retinal Dehydrogenase): 2 H+ + Nicotinamide adenine dinucleotide - reduced + 13-cis-retinoate = H2O H2O + Nicotinamide adenine dinucleotide + Cis-13-retinal
- Rhea 67332: 13-cis-retinal + NAD(+) + H2O = 13-cis-retinoate + NADH + 2 H(+)
- VMH RADH3: Water + Nicotinamide adenine dinucleotide + 13-cis-retinal => 2 h + Nicotinamide adenine dinucleotide - reduced + 13-cis-retinoate
- VMH RE1903R: Water + Nicotinamide adenine dinucleotide + 13-cis-retinal => 2 h + Nicotinamide adenine dinucleotide - reduced + 13-cis-retinoate
